# Transport of dopamine into the neuron
KEGG network element N01790, Homo sapiens
Type: Reference

## Definition
Dopamine(outer) -- DAT -> Dopamine(inner)

## Steps
1) Dopamine(outer) (Dopamine) is converted or moved to Dopamine(inner) (Dopamine) by DAT (SLC6A3).

## Metabolites
  Dopamine (C03758)

## Genes
  SLC6A3; solute carrier family 6 member 3 (GeneID 6531)

## Network maps
  Dopamine and serotonin metabolism (nt06028)
  Neuroactive ligand signaling (nt06544)

## Pathways
  Dopaminergic synapse (hsa04728)
  Neuroactive ligand signaling (hsa04082)

## References
  Miller GW et al. Dopamine transporters and neuronal injury. Trends Pharmacol Sci 20:424-9 (1999) doi:10.1016/s0165-6147(99)01379-6
